Organism: Nitratidesulfovibrio vulgaris (strain ATCC 29579 / DSM 644 / CCUG 34227 / NCIMB 8303 / VKM B-1760 / Hildenborough) (Desulfovibrio vulgaris)

Member: Glycerol-3-phosphate dehydrogenase [NAD(P)+], gene gpsA (DVU_3159), UniProt P61739, EC 1.1.1.94
  dihydroxyacetone phosphate + NADH + H(+) => sn-glycerol 3-phosphate + NAD(+) [RHEA:11092]
  dihydroxyacetone phosphate + NADPH + H(+) => sn-glycerol 3-phosphate + NADP(+) [RHEA:11096]
  Location: Cytoplasm
  Evidence for the pathway: by sequence model

Pathway: glycerophospholipid metabolism (membrane lipid metabolism) in Nitratidesulfovibrio vulgaris (strain ATCC 29579 / DSM 644 / CCUG 34227 / NCIMB 8303 / VKM B-1760 / Hildenborough) (Desulfovibrio vulgaris).
